Schematic presentation of the life cycle of SARS-CoV-2 in the host cell and proposed sites of famotidine action
Histamine receptors and COVID-19. Madeleine Ennis, et al. Inflamm Res. 2020 Nov 18 :1-9. PMC7673069, F1

Schematic presentation of the life cycle of SARS-CoV-2 in the host cell and proposed sites of famotidine action. The attachment and entry of the virus into the host cell (➊) require the interaction of angiotensin-converting enzyme 2 (ACE2) with the viral S glycoprotein, which is processed by the cellular transmembrane protease serine 2 (TMPRSS2). Following viral fusion with the target cell cytoplasmic membrane, the positive-sense single-stranded genomic RNA [(+)gRNA] of the virus is released into the host cytoplasm (➋) and the open reading frames (ORF) 1a and 1b are translated into the polyproteins pp1a and pp1ab (➌). These are cleaved by the viral papain-like (PLpro) and 3C-like (3CLpro) proteases to generate 16 non-structural proteins (nsps), including RNA-dependent RNA polymerase (RdRP), a core constituent of the replication–transcription complex (RTC) (➍). During replication (➎), the negative-sense genomic RNA [(−)gRNA] serves as template for the (+)gRNA, whereas the nested subgenomic RNAs [(+)sgRNA] produced by fragmented transcription through negative-strand intermediates [(−)sgRNA] (➎) are translated into the SARS-CoV-2 structural (➏) and accessory proteins. The nucleocapsids assembled from gRNA encapsidated by N protein and the structural proteins S, E and M inserted in the endoplasmic reticulum move along the secretory pathway (➐) and form mature virions that are transported to the cell surface in vesicles (➑) and released from the infected cell by exocytosis (➒) [, , ]. Bold arrows indicate the sites of action of the histamine H2 receptor antagonist famotidine as proposed by computational studies [, , ], yet not experimentally confirmed [, ]

Automatic matches of the figure's words to Homo sapiens gene names (unchecked): ACE2, TMPRSS2, PPIA
